Proposed regulatory network of bulbil initiation in P
Endogenous Hormone Levels and Transcriptomic Analysis Reveal the Mechanisms of Bulbil Initiation in Pinellia ternata. Lan Mou, et al. Int J Mol Sci. 2024 Jun;25(11). PMC11173086, F9

Proposed regulatory network of bulbil initiation in P. ternata. Hormones are designated with black boxes, while genes regulating AM are denoted by oval shapes. Genes involved in hormone synthesis and signal transduction pathways exhibit upregulation in red, downregulation in green, and both upregulation and downregulation in blue. The dashed arrow with a pointed tip signifies the presumptive positive control relationship, the pointed arrow represents positive control, and the flat arrow line with a blunt tip indicates an inhibitory effect

Candidate Homo sapiens genes, from OCR of the figure and alias matching: TF, SNRK, LOX, 108348016, RAX
